Possible Homo sapiens genes, matched automatically to the figure's text: ILK, CTNNB1, CAD, SMAD7
Possible Mus musculus genes, matched automatically to the figure's text: Ilk, Ctnnb1, Cad, Smad7

Caption: Molecular mechanisms involved in induction and progression of podocyte EMT caused by hyperglycemia. As can be seen in this figure, high glucose could cause podocyte EMT through multiple signaling pathways like TGF-β/Smad pathway, Wnt pathway, ILK pathway, p38/MAPK pathway, PI3K/AKT pathway, Jagged/Notch pathway and NF-κB pathway, among which TGF-β is the essential cytokine which plays a vital role. The expression of many signaling molecules are disordered, like the downregulation of nephrin, podocin, P-cad, Smad7, ZO-1, and the upregulation of β-catenin, Snail, p-GSK, NICD, N-cad, which leads to podocyte EMT and results in fibrosis, proteinuria and kidney diseases.
Paper: Molecular mechanisms involved in podocyte EMT and concomitant diabetic kidney diseases: an update. Qidi Ying, et al. Ren Fail. 2017;39(1):474-483. PMC6014344, F2
Pathway figure: Molecular mechanisms involved in induction and progression of podocyte EMT caused by hyperglycemia
